Complex: CBL-LAT-PLCG1 complex
Species: Homo sapiens
Database: CORUM
Description: The authors show that upon OKT3 stimulation, an extensive phosphorylation of LAT was seen in J2.LAT cells, but the phosphorylation of LAT F171F191 was barely detectable.
Synonyms: PLC-gamma-1-LAT-c-CBL complex, OKT3 stimulated
Functions: cell surface receptor protein tyrosine kinase signaling pathway; response to stimulus
Cell line: HEK293 cells, Jurkat cells
Purification: coimmunoprecipitation
Reference: PMID 16938345

Subunits (3):
- CBL (Cbl proto-oncogene): E3 ubiquitin-protein ligase CBL
- LAT (linker for activation of T cells): Linker for activation of T-cells family member 1
- PLCG1 (phospholipase C gamma 1): 1-phosphatidylinositol 4,5-bisphosphate phosphodiesterase gamma-1
